Cycloserine (cpd05036) in ModelSEED biochemistry

formula C3H6N2O2, charge 0, mass 103.0; SMILES [NH3+][C@@H]1CO[N-]C1=O; InChIKey DYDCUQKUCUHJBH-UWTATZPHSA-N

Synonyms: (4R)-3-oxo-1,2-oxazolidin-4-aminium; D-4-amino-3-isoxazolidinone; D-4-amino-3-isoxazolidone; D-Cycloserine; D-cycloserine; Seromycin; orientomycin

KEGG C08057; MetaCyc CPD-2482; ChEBI 75929

Formed in:
- H+ [outside] + Cycloserine [outside] <=> H+ [inside] + Cycloserine [inside] (rxn28671)
- H2O + ATP + O-Ureido-D-serine => ADP + Phosphate + CO2 + NH3 + Cycloserine (rxn40263, EC 6.3.3.5)
Consumed in:
- Cycloserine + N(6)-(pyridoxal phosphate)-L-lysine residue <=> Protein-L-lysine + PLP-D-cycloserine aldimine (rxn60031)